Operon: ydeI
Organism: Escherichia coli K-12 MG1655
Source: RegulonDB 14.5
Location: 1624105-1624497, reverse strand
Promoter sequences: the transcription start is the capital letter

Genes in order:
1. ydeI (b1536): BOF family protein YdeI

Transcription units:
- ydeI, from promoter ydeIp5 (sigma70), start -62 from ydeI, sequence tatttgacagctagttggctgattttaaatgccttataacaattggcaatattcttatttGgcaattataaaaatagcaac; activated by RcdA. Weak evidence, PMID 23421615.
